Module: Sulfur oxidation, SOX system, thiosulfate => sulfate
KEGG module M00595
Class: Pathway modules > Energy metabolism > Sulfur metabolism

[Reaction steps]
1) Thiosulfate => Sulfate. Thiosulfate + 5 H2O + 8 Ferricytochrome c <=> 2 Sulfate + 8 Ferrocytochrome c + 10 H+ (R10151); catalysed by L-cysteine S-thiosulfotransferase (soxA, K17222), L-cysteine S-thiosulfotransferase (soxX, K17223), S-sulfosulfanyl-L-cysteine sulfohydrolase (soxB, K17224), sulfane dehydrogenase subunit SoxC (soxC, K17225), sulfur-oxidizing protein SoxY (soxY, K17226), sulfur-oxidizing protein SoxZ (soxZ, K17227), S-disulfanyl-L-cysteine oxidoreductase SoxD (soxD, K22622).

[Required orthologs, block by block]
1) complex of L-cysteine S-thiosulfotransferase (soxA, K17222) + L-cysteine S-thiosulfotransferase (soxX, K17223) + S-sulfosulfanyl-L-cysteine sulfohydrolase (soxB, K17224) + optionally sulfane dehydrogenase subunit SoxC (soxC, K17225) + optionally S-disulfanyl-L-cysteine oxidoreductase SoxD (soxD, K22622) + sulfur-oxidizing protein SoxY (soxY, K17226) + sulfur-oxidizing protein SoxZ (soxZ, K17227)

[Logical definition]
K17222+K17223+K17224-K17225-K22622+K17226+K17227

[Organisms with the complete set]
  586 genomes: Bacteria 585, Other 1
  Including Marinobacter salinus, Marinobacter salinisoli, Candidatus Njordibacter sp. Uisw_002, Microbulbifer pacificus, Aequoribacter fuscus, Congregibacter variabilis

[Pathways]
  Sulfur metabolism (map00920)
  Metabolic pathways (map01100)
  Microbial metabolism in diverse environments (map01120)
  Sulfur cycle (map01320)

[References]
  Falkenby LG et al. Quantitative proteomics of Chlorobaculum tepidum: insights into the sulfur metabolism of a phototrophic green sulfur bacterium. FEMS Microbiol Lett 323:142-50 (2011) doi:10.1111/j.1574-6968.2011.02370.x
  Zander U et al. Structural basis for the oxidation of protein-bound sulfur by the sulfur cycle molybdohemo-enzyme sulfane dehydrogenase SoxCD. J Biol Chem 286:8349-60 (2011) doi:10.1074/jbc.M110.193631
  Ghosh W et al. Origin of the Sox multienzyme complex system in ancient thermophilic bacteria and coevolution of its constituent proteins. Res Microbiol 160:409-20 (2009) doi:10.1016/j.resmic.2009.07.003
  Ghosh W and Dam B. Biochemistry and molecular biology of lithotrophic sulfur oxidation by taxonomically and ecologically diverse bacteria and archaea. FEMS Microbiol Rev 33:999-1043 (2009) doi:10.1111/j.1574-6976.2009.00187.x
